Reaction: Phosphatidylethanolamine(14:0/16:1(9Z)) (MNXM1093836) + 1,2-Diacyl-sn-glycerol (1-(9Z)-octadecenoyl,2-hexadecanoyl, 18:1(9Z)/16:0) (MNXM146745) = Triacylglycerol (18:1(9Z)/16:0/16:1(9Z)) (MNXM1094215) + 1-tetradecanoyl-sn-glycero-3-phosphoethanolamine (MNXM1369092)
Not balanced or not checked.

The same reaction in each source database:
- BiGG: 1-Acyl-sn-glycero-3-phosphoethanolamine (n-C14:0) + Triacylglycerol (18:1(9Z)/16:0/16:1(9Z)) = 1,2-Diacyl-sn-glycerol (1-(9Z)-octadecenoyl,2-hexadecanoyl, 18:1(9Z)/16:0) + Phosphatidylethanolamine(14:0/16:1(9Z))

Names: Phospholipid: diacylglycerol acyltransferase (18:1(9Z)/16:0/16:1(9Z))

Source identifiers: BiGG PLDAGAT_OLE_PALM_HDE_PE_9_c
MetaNetX MNXR161851
